Source: MiMeDB, the Microbial Metabolites Database

Reactions (main precursor => main product)
S-Adenosylmethionine => S-Adenosylhomocysteine; enzyme: Uncharacterized methyltransferase C3H7.11; found in 2 microbes, among them Schizosaccharomyces pombe, Saccharomyces cerevisiae; source RHEA
S-Adenosylmethionine => S-Adenosylhomocysteine; enzyme: Uncharacterized methyltransferase C3H7.11; found in 1 microbe, among them Schizosaccharomyces pombe; source RHEA
S-Adenosylmethionine => S-Adenosylhomocysteine; enzyme: tRNA(Thr) (cytosine(32)-N(3))-methyltransferase; found in 2 microbes, among them Saccharomyces cerevisiae, Schizosaccharomyces pombe; source RHEA
S-Adenosylmethionine => S-Adenosylhomocysteine; enzyme: Uncharacterized methyltransferase-like protein SPBC21C3.07c; found in 1 microbe, among them Schizosaccharomyces pombe; source RHEA
S-Adenosylmethionine => S-Adenosylhomocysteine; enzyme: tRNA (guanine(6)-N2)-methyltransferase; found in 4 microbes, among them Archaeoglobus fulgidus, Methanocaldococcus jannaschii, Pyrococcus furiosus, Thermus thermophilus; source RHEA
S-Adenosylmethionine => S-Adenosylhomocysteine; enzyme: Multisite-specific tRNA:(cytosine-C(5))-methyltransferase trm4b; found in 2 microbes, among them Schizosaccharomyces pombe; source RHEA
S-Adenosylmethionine => S-Adenosylhomocysteine; enzyme: Protein-lysine N-methyltransferase; found in 2 microbes, among them Sulfolobus islandicus, Schizosaccharomyces pombe; source RHEA
S-Adenosylmethionine => S-Adenosylhomocysteine; enzyme: U6 small nuclear RNA (adenine-(43)-N(6))-methyltransferase; found in 1 microbe, among them Schizosaccharomyces pombe; source RHEA
carboxy-S-adenosyl-L-methionine => S-Adenosylhomocysteine; enzyme: tRNA U34 carboxymethyltransferase; found in 184 microbes, among them Aeromonas hydrophila, Shewanella sp. ANA-3, Campylobacter fetus, Escherichia coli, Candidatus Ruthia magnifica, Yersinia enterocolitica, Shewanella sp. W3-18-1, Shewanella amazonensis, Psychromonas ingrahamii, Marinobacter nauticus, Campylobacter jejuni, Shewanella baltica, Actinobacillus pleuropneumoniae, Shewanella loihica, Aeromonas salmonicida, Yersinia pestis, Stutzerimonas stutzeri, Enterobacter sp. 638, mendocina, Shewanella putrefaciens, Dichelobacter nodosus, Vibrio cholerae, Haemophilus influenzae, Pseudomonas putida, Psychrobacter sp. PRwf-1, Nitratiruptor sp. SB155-2, Sulfurovum sp. NBC37-1, Klebsiella pneumoniae, Pseudomonas aeruginosa, Actinobacillus succinogenes, pseudotuberculosis, Campylobacter curvus, Campylobacter hominis, Cronobacter sakazakii, Vibrio campbellii, Campylobacter concisus, Citrobacter koseri, Arcobacter butzleri, Shewanella sediminis, Serratia proteamaculans, Shewanella pealeana, Salmonella enterica, Shewanella halifaxensis, Haemophilus somnus, Shewanella woodyi, Shigella boydii, Helicobacter pylori, tasmaniensis, Geobacter lovleyi, Cellvibrio japonicus, Proteus mirabilis, Alteromonas mediterranea, Geobacter bemidjiensis, Vibrio fischeri, Aliivibrio salmonicida, Escherichia fergusonii, Vibrio splendidus, Shewanella piezotolerans, Haemophilus parasuis, Campylobacter lari, Nautilia profundicola, Desulfobacterium autotrophicum, Azotobacter vinelandii, Pseudomonas fluorescens, Candidatus Hamiltonella defensa, Tolumonas auensis, Edwardsiella ictaluri, Pectobacterium carotovorum, Geobacter sp. M21, Shewanella frigidimarina, Shewanella sp. MR-4, Shewanella sp. MR-7, Shigella flexneri, Alcanivorax borkumensis, Trichodesmium erythraeum, Shewanella denitrificans, Pseudoalteromonas atlantica, Helicobacter acinonychis, Pseudomonas entomophila, Psychrobacter cryohalolentis, Chromohalobacter salexigens, Saccharophagus degradans, Sodalis glossinidius, Hahella chejuensis, Sulfurimonas denitrificans, Thiomicrospira crunogena, Shigella dysenteriae, Geobacter metallireducens, Pelobacter carbinolicus, Pseudoalteromonas haloplanktis, Shigella sonnei, psychrerythraea, Pseudomonas syringae, Psychrobacter arcticus, Idiomarina loihiensis, Methylococcus capsulatus, succiniciproducens, Desulfotalea psychrophila, Pectobacterium atrosepticum, Photobacterium profundum; source RHEA
S-Adenosylmethionine => S-Adenosylhomocysteine; enzyme: tRNA (guanine(37)-N1)/4-demethylwyosine(37)-methyltransferase Taw22; found in 3 microbes, among them Nanoarchaeum equitans, Sulfolobus solfataricus, Pyrococcus abyssi; source RHEA
S-Adenosylmethionine => S-Adenosylhomocysteine; enzyme: tRNA 5-carboxymethoxyuridine methyltransferase; found in 2 microbes, among them Escherichia coli; source RHEA
S-Adenosylmethionine => S-Adenosylhomocysteine; enzyme: tRNA (cytosine(48)-C(5))-methyltransferase; found in 2 microbes, among them Methanocaldococcus jannaschii, Schizosaccharomyces pombe; source RHEA
S-Adenosylmethionine => S-Adenosylhomocysteine; enzyme: Multisite-specific tRNA:(cytosine-C(5))-methyltransferase trm4a; found in 1 microbe, among them Schizosaccharomyces pombe; source RHEA
S-Adenosylmethionine => S-Adenosylhomocysteine; enzyme: tRNA (cytosine(49)-C(5))-methyltransferase; found in 2 microbes, among them Pyrococcus abyssi, Schizosaccharomyces pombe; source RHEA
S-Adenosylmethionine => S-Adenosylhomocysteine; enzyme: Multisite-specific tRNA:(cytosine-C(5))-methyltransferase trm4b; found in 1 microbe, among them Schizosaccharomyces pombe; source RHEA
S-Adenosylmethionine => S-Adenosylhomocysteine; enzyme: Putative ribosomal RNA methyltransferase PB17E12.10c; found in 1 microbe, among them Schizosaccharomyces pombe; source RHEA
S-Adenosylmethionine => S-Adenosylhomocysteine; enzyme: Ribosomal protein L11 methyltransferase; found in 470 microbes, among them Listeria welshimeri, Burkholderia cenocepacia, Aeromonas hydrophila, Shewanella sp. ANA-3, Syntrophobacter fumaroxidans, Clostridium novyi, Bacillus thuringiensis, Campylobacter fetus, Escherichia coli, Pelobacter carbinolicus, Yersinia enterocolitica, Neisseria meningitidis, Shewanella sp. W3-18-1, Shewanella amazonensis, Marinobacter nauticus, Burkholderia mallei, Campylobacter jejuni, Halorhodospira halophila, Prochlorococcus marinus, Streptococcus pyogenes, Lactococcus lactis, Shewanella baltica, Clostridium thermocellum, Acinetobacter baumannii, Actinobacillus pleuropneumoniae, Burkholderia pseudomallei, Shewanella loihica, Herminiimonas arsenicoxydans, thermodenitrificans, Desulfotomaculum reducens, Burkholderia vietnamiensis, Aeromonas salmonicida, Enterobacter sp. 638, Caldicellulosiruptor saccharolyticus, mendocina, Shewanella putrefaciens, Pelotomaculum thermopropionicum, Dichelobacter nodosus, Vibrio cholerae, Geobacter uraniireducens, Synechococcus sp. RCC307, Clostridium botulinum, Legionella pneumophila, Thermotoga petrophila, Staphylococcus aureus, Clostridium kluyveri, Haemophilus influenzae, Limosilactobacillus reuteri, Pseudomonas putida, Psychrobacter sp. PRwf-1, Bacteroides vulgatus, Thermosipho melanesiensis, beijerinckii, Nitratiruptor sp. SB155-2, Sulfurovum sp. NBC37-1, Janthinobacterium sp. Marseille, Klebsiella pneumoniae, Alkaliphilus metalliredigens, Pseudomonas aeruginosa, Actinobacillus succinogenes, Marinomonas sp. MWYL1, pseudotuberculosis, Bacillus cytotoxicus, Campylobacter hominis, Vibrio campbellii, amyloliquefaciens, Campylobacter concisus, Citrobacter koseri, Bacillus pumilus, Shewanella sediminis, Serratia proteamaculans, Shewanella pealeana, Alkaliphilus oremlandii, Lactobacillus helveticus, Desulfococcus oleovorans, Burkholderia multivorans, Herpetosiphon aurantiacus, Sorangium cellulosum, Lachnoclostridium phytofermentans, Brucella canis, Salmonella enterica, Chloroflexus aurantiacus, Brucella suis, Microcystis aeruginosa, Thermoanaerobacter sp. X514, Thermoanaerobacter pseudethanolicus, Caulobacter sp. K31, Heliobacterium modesticaldum, Shewanella halifaxensis, Haemophilus somnus, Streptococcus pneumoniae, Shewanella woodyi, Thermotoga sp. RQ2, Leuconostoc citreum, Cyanothece sp. ATCC 51142, Synechococcus sp. PCC 7002, Polynucleobacter necessarius, Exiguobacterium sibiricum, Burkholderia ambifaria, Opitutus terrae, Stenotrophomonas maltophilia, Limosilactobacillus fermentum, Beijerinckia indica, Nostoc punctiforme, Burkholderia phymatum, Brucella abortus, Burkholderia phytofirmans, Shigella boydii, Ralstonia pickettii, Helicobacter pylori, tasmaniensis, Geobacter lovleyi, Cellvibrio japonicus, Rhizobium etli, Chlorobaculum parvum, Cupriavidus taiwanensis, Lactobacillus casei, Proteus mirabilis, Alteromonas mediterranea, Streptococcus equi, Geobacter bemidjiensis, Vibrio fischeri; source RHEA
S-Adenosylmethionine => S-Adenosylhomocysteine; enzyme: Histone-lysine N-methyltransferase, H3 lysine-9 specific; found in 1 microbe, among them Schizosaccharomyces pombe; source RHEA
S-Adenosylmethionine => S-Adenosylhomocysteine; enzyme: Ribosomal RNA small subunit methyltransferase NEP1; found in 1 microbe, among them Saccharomyces cerevisiae; source RHEA
S-Adenosylmethionine => S-Adenosylhomocysteine; enzyme: 18S rRNA (guanine-N(7))-methyltransferase bud23; found in 1 microbe, among them Schizosaccharomyces pombe; source RHEA
S-Adenosylmethionine => S-Adenosylhomocysteine; enzyme: 25S rRNA (uridine-N(3))-methyltransferase; found in 1 microbe, among them Schizosaccharomyces pombe; source RHEA
S-Adenosylmethionine => S-Adenosylhomocysteine; enzyme: Alpha N-terminal protein methyltransferase 1; found in 2 microbes, among them Schizosaccharomyces pombe, Saccharomyces cerevisiae; source RHEA
S-Adenosylmethionine => S-Adenosylhomocysteine; enzyme: tRNA (pseudouridine(54)-N(1))-methyltransferase; found in 30 microbes, among them Methanosaeta thermophila, labreanum, Methanococcus maripaludis, Methanococcus vannielii, Methanococcus aeolicus, Halobacterium salinarum, Thermococcus onnurineus, Halorubrum lacusprofundi, Thermococcus gammatolerans, Haloferax volcanii, Archaeoglobus fulgidus, Pyrococcus horikoshii, Methanocella arvoryzae, Methanococcoides burtonii, Methanospirillum hungatei, Natronomonas pharaonis, Methanocaldococcus jannaschii, Thermococcus kodakarensis, Haloarcula marismortui, Methanosarcina mazei, Methanosarcina acetivorans, Methanopyrus kandleri, Pyrococcus furiosus, Pyrobaculum aerophilum, Pyrococcus abyssi, Aeropyrum pernix; source RHEA
S-Adenosylmethionine => S-Adenosylhomocysteine; enzyme: N6-adenosine-methyltransferase IME4; found in 1 microbe, among them Saccharomyces cerevisiae; source RHEA
S-Adenosylmethionine => S-Adenosylhomocysteine; enzyme: tRNA (cytidine/uridine/adenosine-2'-O-)-methyltransferase TrmJ; found in 1 microbe, among them Pseudomonas aeruginosa; source RHEA
L-Glutamine => S-Adenosylhomocysteine; enzyme: Putative protein N5-glutamine methyltransferase AF_1784; found in 2 microbes, among them Archaeoglobus fulgidus, Methanocaldococcus jannaschii; source RHEA
S-Adenosylmethionine => 5'-Deoxyadenosine; enzyme: Cytidylyl-2-hydroxyethylphosphonate methyltransferase; found in 1 microbe, among them Streptomyces wedmorensis; source RHEA
S-Adenosylmethionine => S-Adenosylhomocysteine; enzyme: Histone-lysine N-methyltransferase, H3 lysine-4 specific; found in 18 microbes, among them Cryptococcus neoformans, Saccharomyces cerevisiae, Coccidioides immitis, Chaetomium globosum, Aspergillus oryzae, Fusarium graminearum, Ustilago maydis, Aspergillus fumigatus, Candida albicans, Aspergillus nidulans, Debaryomyces hansenii, Yarrowia lipolytica, Kluyveromyces lactis, Candida glabrata, Eremothecium gossypii, Neurospora crassa, Schizosaccharomyces pombe; source RHEA
S-Adenosylmethionine => S-Adenosylhomocysteine; enzyme: Histone-lysine N-methyltransferase, H3 lysine-4 specific; found in 1 microbe, among them Saccharomyces cerevisiae; source RHEA
S-Adenosylmethionine => S-Adenosylhomocysteine; enzyme: Histone-lysine N-methyltransferase, H3 lysine-9 specific; found in 2 microbes, among them Schizosaccharomyces pombe, Neurospora crassa; source RHEA
S-Adenosylmethionine => S-Adenosylhomocysteine; enzyme: Histone-lysine N-methyltransferase, H3 lysine-9 specific; found in 2 microbes, among them Cryptococcus neoformans, Schizosaccharomyces pombe; source RHEA
S-Adenosylmethionine => S-Adenosylhomocysteine; enzyme: Histone-lysine N-methyltransferase, H3 lysine-36 specific; found in 18 microbes, among them Schizosaccharomyces pombe, Cryptococcus neoformans, Saccharomyces cerevisiae, Coccidioides immitis, Chaetomium globosum, Aspergillus oryzae, Fusarium graminearum, Ustilago maydis, Aspergillus fumigatus, Candida albicans, Aspergillus nidulans, Debaryomyces hansenii, Yarrowia lipolytica, Kluyveromyces lactis, Candida glabrata, Eremothecium gossypii, Neurospora crassa; source RHEA
S-Adenosylmethionine => S-Adenosylhomocysteine; enzyme: Histone-lysine N-methyltransferase, H3 lysine-79 specific; found in 17 microbes, among them Cryptococcus neoformans, Saccharomyces cerevisiae, Coccidioides immitis, Chaetomium globosum, Aspergillus oryzae, Fusarium graminearum, Ustilago maydis, Aspergillus fumigatus, Candida albicans, Aspergillus nidulans, Debaryomyces hansenii, Yarrowia lipolytica, Kluyveromyces lactis, Candida glabrata, Eremothecium gossypii, Neurospora crassa; source RHEA
S-Adenosylmethionine => S-Adenosylhomocysteine; enzyme: tRNA 5-hydroxyuridine methyltransferase; found in 1 microbe, among them Bacillus subtilis; source RHEA
L-Methionine => S-Adenosylhomocysteine; enzyme: Secondary metabolism regulator LAE1; found in 20 microbes, among them Botrytis cinerea, Fusarium oxysporum, Monascus pilosus, Coprinopsis cinerea, Penicillium rubens Wisconsin 54-1255, Aspergillus flavus, Aspergillus nidulans, Trichoderma reesei, Aspergillus niger, Pyricularia oryzae, Trichoderma atroviride, Fusarium graminearum, Bipolaris maydis, Aspergillus oryzae, Aspergillus fumigatus, Fusarium fujikuroi, Fusarium verticillioides; source RHEA
S-Adenosylmethionine => S-Adenosylhomocysteine; enzyme: tRNA (cytosine(72)-C(5))-methyltransferase; found in 1 microbe, among them Pyrococcus horikoshii; source RHEA
S-Adenosylmethionine => S-Adenosylhomocysteine; enzyme: Ribosomal RNA large subunit methyltransferase DR_0049; found in 1 microbe, among them Deinococcus radiodurans; source RHEA
(6R)-5,10-methylene-5,6,7,8-tetrahydrofolic acid => (6S)-5,6,7,8-tetrahydrofolic acid; enzyme: Methylenetetrahydrofolate--tRNA-(uracil-5-)-methyltransferase TrmFO; found in 256 microbes, among them Listeria welshimeri, Magnetococcus marinus, Bacillus thuringiensis, Pelobacter carbinolicus, Paracoccus denitrificans, bacilliformis, Desulfovibrio vulgaris, Prochlorococcus marinus, Streptococcus pyogenes, Lactococcus lactis, Streptococcus salivarius, Clostridium thermocellum, Rhodobacter sphaeroides, Desulfotomaculum reducens, Streptococcus suis, Caldicellulosiruptor saccharolyticus, Bradyrhizobium sp. ORS278, Pelotomaculum thermopropionicum, Bradyrhizobium sp. BTAi1, Geobacter uraniireducens, Synechococcus sp. WH 7803, Synechococcus sp. RCC307, Thermotoga petrophila, Staphylococcus aureus, Mycoplasma agalactiae, Sphingomonas wittichii, Brucella ovis, Thermosipho melanesiensis, Sinorhizobium medicae, Ochrobactrum anthropi, Bacillus cytotoxicus, Anaeromyxobacter sp. Fw109-5, Fervidobacterium nodosum, Parvibaculum lavamentivorans, Xanthobacter autotrophicus, amyloliquefaciens, Streptococcus gordonii, Thermotoga lettingae, Bacillus pumilus, Azorhizobium caulinodans, Dinoroseobacter shibae, Lactobacillus helveticus, Sorangium cellulosum, Bartonella tribocorum, Brucella canis, Acholeplasma laidlawii, Bacillus weihenstephanensis, Methylobacterium extorquens, Acaryochloris marina, Brucella suis, Microcystis aeruginosa, Caulobacter sp. K31, Heliobacterium modesticaldum, Methylobacterium sp. 4-46, Lysinibacillus sphaericus, Candidatus Desulforudis audaxviator, Streptococcus pneumoniae, Thermotoga sp. RQ2, Methylobacterium radiotolerans, Cyanothece sp. ATCC 51142, Synechococcus sp. PCC 7002, Exiguobacterium sibiricum, Methylobacterium populi, Natranaerobius thermophilus, Beijerinckia indica, Sulfurihydrogenibium sp. YO3AOP1, Phenylobacterium zucineum, Hydrogenobaculum sp. Y04AAS1, Anaeromyxobacter sp. K, Geobacter bemidjiensis, Coprothermobacter proteolyticus, Dictyoglomus thermophilum, Anoxybacillus flavithermus, Bacillus cereus, Thermosipho africanus, Dictyoglomus turgidum, Anaeromyxobacter dehalogenans, Staphylococcus carnosus, Streptococcus uberis, Thermotoga neapolitana, Geobacter sp. FRC-32, Caldicellulosiruptor bescii, Streptococcus equi, Persephonella marina, Brevibacillus brevis, Bacillus anthracis, Exiguobacterium sp. AT1b, Geobacter sp. M21, Aquifex aeolicus, Rhodobacter capsulatus, Streptococcus mutans, Bacillus subtilis, Thermosynechococcus elongatus, Brucella melitensis, Candidatus Solibacter usitatus, Lactobacillus casei, Streptococcus thermophilus, Lactobacillus gasseri, Lactobacillus delbrueckii, Rhodopseudomonas palustris, Maricaulis maris, Syntrophomonas wolfei, Hyphomonas neptunium, Synechococcus sp. CC9311, Chelativorans sp. BNC1, Roseobacter denitrificans, Rubrobacter xylanophilus, Ruegeria sp. TM1040, Sphingopyxis alaskensis, Candidatus Koribacter versatilis, Deinococcus geothermalis, Rhizobium leguminosarum, Lawsonia intracellularis, Nitrobacter hamburgensis, Ligilactobacillus salivarius, Desulfitobacterium hafniense, Jannaschia sp. CCS1, Novosphingobium aromaticivorans, Synechococcus sp. JA-2-3B'a(2-13), Synechococcus sp. JA-3-3Ab, Rhizobium etli, Syntrophus aciditrophicus, Erythrobacter litoralis, Moorella thermoacetica, Rhodospirillum rubrum; source RHEA
S-Adenosylmethionine => S-Adenosylhomocysteine; enzyme: Ribosomal protein L11 methyltransferase; found in 2 microbes, among them Escherichia coli, Thermus thermophilus; source RHEA
S-Adenosylmethionine => S-Adenosylhomocysteine; enzyme: Histone-lysine N-methyltransferase set9; found in 11 microbes, among them Aspergillus terreus, Parastagonospora nodorum, Coccidioides immitis, Chaetomium globosum, Aspergillus oryzae, Fusarium graminearum, Aspergillus fumigatus, Aspergillus nidulans, Yarrowia lipolytica, Neurospora crassa, Schizosaccharomyces pombe; source RHEA
L-Cysteine => S-Adenosylhomocysteine; enzyme: Cysteine S-methyltransferase OspZ; found in 4 microbes, among them Shigella flexneri, Shigella boydii, Escherichia coli; source RHEA
S-Adenosylmethionine => S-Adenosylhomocysteine; enzyme: mRNA cap guanine-N7 methyltransferase; found in 143 microbes, among them Aspergillus clavatus, Aspergillus fischeri, Aspergillus niger, Scheffersomyces stipitis, Pyricularia oryzae, Meyerozyma guilliermondii, Lodderomyces elongisporus, Schizosaccharomyces pombe, Cryptococcus neoformans, Saccharomyces cerevisiae, Aspergillus oryzae, Aspergillus fumigatus, Candida albicans, Debaryomyces hansenii, Yarrowia lipolytica, Kluyveromyces lactis, Candida glabrata, Eremothecium gossypii, Encephalitozoon cuniculi, Zika virus, Rotavirus A, Aquareovirus G, Japanese encephalitis virus, Rice ragged stunt virus, Yellow fever virus, Murray Valley encephalitis virus, Dengue virus, Tick-borne encephalitis virus, Saint Louis encephalitis virus, Mammalian orthoreovirus, West Nile virus, Rotavirus C, Langat virus, Powassan virus, Aedes pseudoscutellaris reovirus, Ilheus virus, Aroa virus, Rotavirus H, Citrus psorosis ophiovirus, Mycoreovirus 1, Mirafiori lettuce big-vein ophiovirus, Aquareovirus C, Aquareovirus A, Kyasanur Forest disease virus, Cypovirus 1, Banna virus; source RHEA
S-Adenosylmethionine => S-Adenosylhomocysteine; enzyme: Genome polyprotein; found in 99 microbes, among them Zika virus, Japanese encephalitis virus, Middle East respiratory syndrome-related coronavirus, Yellow fever virus, Murray Valley encephalitis virus, Dengue virus, Tick-borne encephalitis virus, Saint Louis encephalitis virus, Severe acute respiratory syndrome-related coronavirus, Tylonycteris bat coronavirus HKU4, Betacoronavirus 1, Human coronavirus HKU1, Murine coronavirus, Avian coronavirus, Porcine epidemic diarrhea virus, Alphacoronavirus 1, West Nile virus, Langat virus, Autographa californica multiple nucleopolyhedrovirus, Powassan virus, Ilheus virus, Aroa virus, Kyasanur Forest disease virus; source RHEA
S-Adenosylmethionine => S-Adenosylhomocysteine; enzyme: Histone-lysine N-methyltransferase, H3 lysine-37 specific; found in 1 microbe, among them Schizosaccharomyces pombe; source RHEA
S-Adenosylmethionine => S-Adenosylhomocysteine; enzyme: DNA (cytosine-5-)-methyltransferase DMT5; found in 2 microbes, among them Verticillium dahliae, Cryptococcus neoformans; source RHEA
Decanoate (N-C10:0) => Methyl decanoate; enzyme: Fatty-acid O-methyltransferase; found in 1 microbe, among them Mycolicibacterium smegmatis; source RHEA
Farnesoic Acid => Methyl Farnesoate; enzyme: Fatty-acid O-methyltransferase; found in 1 microbe, among them Mycolicibacterium smegmatis; source RHEA
Caproic acid => Methyl hexanoate; enzyme: Fatty-acid O-methyltransferase; found in 1 microbe, among them Mycolicibacterium smegmatis; source RHEA
Isobutyric acid => Methyl-2-methylpropanoate; enzyme: Fatty-acid O-methyltransferase; found in 1 microbe, among them Mycolicibacterium smegmatis; source RHEA
Pelargonic acid => Methyl nonanoate; enzyme: Fatty-acid O-methyltransferase; found in 1 microbe, among them Mycolicibacterium smegmatis; source RHEA
octanoic acid => Methyl octanoate; enzyme: Fatty-acid O-methyltransferase; found in 1 microbe, among them Mycolicibacterium smegmatis; source RHEA
S-Adenosylmethionine => Methyl tetradecanoate; enzyme: Fatty-acid O-methyltransferase; found in 1 microbe, among them Mycolicibacterium smegmatis; source RHEA

Reaction type: Methylation